Prkcq: innate immunity interactions
Curated in InnateDB. Organism: Mus musculus.

- Complex of 3 interactors (physical association). coimmunoprecipitation, T cell, spleen, PMID 18227156
- Complex of 4 interactors (physical association). anti bait coimmunoprecipitation, lymphocyte, spleen, PMID 12618484
- Complex of 4 interactors (physical association). coimmunoprecipitation, T cell, spleen, PMID 18227156
- Complex of 5 interactors (physical association). coimmunoprecipitation, T cell, spleen, PMID 18227156
- Prkcq interacts with Cish (physical association). anti bait coimmunoprecipitation, lymphocyte, spleen, PMID 12618484; anti bait coimmunoprecipitation, lymphocyte, spleen, PMID 10727460; affinity chromatography technology, PMID 12618484
- Prkcq interacts with Ikbkb (physical association). coimmunoprecipitation, T cell, spleen, PMID 18227156
- Prkcq interacts with Ikbkg (physical association). coimmunoprecipitation, T cell, spleen, PMID 18227156
- Sh2d1a interacts with Prkcq (physical association; Prkcq dna). anti bait coimmunoprecipitation, thymocyte, thymus, PMID 20668219
- Stat4 interacts with Prkcq (transcriptional regulation; Prkcq dna). chromatin immunoprecipitation array, CD4-positive helper T cell, PMID 19710469